Pathway figure: Notch signaling pathway
Paper: Notch Signaling Regulation in HCC: From Hepatitis Virus to Non-Coding RNAs. Catia Giovannini, et al. Cells. 2021 Mar;10(3):521. PMC8000248, F1
Possible Homo sapiens genes, matched automatically to the figure's text: ADAM17, ADAM10, NOTCH2, NOTCH4, NOTCH1, NOTCH3
